MNXR118111: chanoclavine-I aldehyde:NAD+ oxidoreductase

Reaction: chanoclavine-I aldehyde (MNXM1100298) + H(+) (MNXM1) + NADPH (MNXM738702) = dihydrochanoclavine-I aldehyde (MNXM1100457) + NADP(+) (MNXM5)
Mass and charge balanced.
Compounds:
- chanoclavine-I aldehyde (MNXM1100298; chebi:71487), C16H19N2O, charge 1, SMILES C[NH2+][C@@H]1CC2=CNC3=C2C(=CC=C3)[C@H]1/C=C(\C)C=O
- H(+) (MNXM1; mnx:PROTON), H, charge 1, SMILES [H+]
- NADPH (MNXM738702; chebi:57783), C21H26N7O17P3, charge -4, SMILES NC(=O)C1=CN([C@@H]2O[C@H](COP(=O)([O-])OP(=O)([O-])OC[C@H]3O[C@@H](N4C=NC5=C4N=CN=C5N)[C@H](OP(=O)([O-])[O-])[C@@H]3O)[C@@H](O)[C@H]2O)C=CC1
- dihydrochanoclavine-I aldehyde (MNXM1100457; chebi:65032), C16H21N2O, charge 1, SMILES C[NH2+][C@@H]1CC2=CNC3=C2C(=CC=C3)[C@H]1CC(C)C=O
- NADP(+) (MNXM5; chebi:58349), C21H25N7O17P3, charge -3, SMILES NC(=O)C1=CC=C[N+]([C@@H]2O[C@H](COP(=O)([O-])OP(=O)([O-])OC[C@H]3O[C@@H](N4C=NC5=C4N=CN=C5N)[C@H](OP(=O)([O-])[O-])[C@@H]3O)[C@@H](O)[C@H]2O)=C1
EC numbers: 1.3.1.100 (chanoclavine-I aldehyde reductase)

The same reaction in each source database:
- KEGG R12090 (chanoclavine-I aldehyde:NAD+ oxidoreductase): Dihydrochanoclavine-I aldehyde + NADP+ <=> Chanoclavine-I aldehyde + NADPH + H+
- MetaCyc RXN-13476: dihydrochanoclavine-I aldehyde + NADP+ <= chanoclavine-I aldehyde + NADPH + H+
- Rhea 35947: dihydrochanoclavine-I aldehyde + NADP(+) = chanoclavine-I aldehyde + NADPH + H(+)
- ModelSEED rxn43254: NADP + (6R,7R)-N-methyl-7-(2-methyl-3-oxopropyl)-2-azatricyclo[6.3.1.04,12]dodeca-1(11),3,8(12),9-tetraen-6-aminium = NADPH + H+ + Chanoclavine-I aldehyde
